# PHI
Type: peptide

Targets:
1. VPAC1 receptor [Vipr1] (agonist; pIC50 8.5; rat; PMID 9928018)
2. VPAC1 receptor [VIPR1] (agonist; pIC50 6.0; human; PMID 9928018)
3. VPAC2 receptor [VIPR2] (agonist; pIC50 7.5; human; PMID 9928018)
4. VPAC2 receptor [Vipr2] (agonist; pIC50 7.5; rat; PMID 9928018)